Organism: Pseudomonas aeruginosa (strain LESB58)

Sub-pathway: L-seryl-tRNA(Sec) from L-serine and tRNA(Sec)
Step 1 of 1: Serine--tRNA ligase, gene serS (PLES_24931), UniProt B7UW10, EC 6.1.1.11
  tRNA(Ser) + L-serine + ATP = L-seryl-tRNA(Ser) + AMP + diphosphate + H(+) [RHEA:12292]
  tRNA(Sec) + L-serine + ATP = L-seryl-tRNA(Sec) + AMP + diphosphate + H(+) [RHEA:42580]
  Location: Cytoplasm
  Evidence for the pathway: by sequence model

Sub-pathway: selenocysteinyl-tRNA(Sec) from L-seryl-tRNA(Sec) (bacterial route)
Step 1 of 1: L-seryl-tRNA(Sec) selenium transferase, gene selA (PLES_51921), UniProt B7V1L9, EC 2.9.1.1
  L-seryl-tRNA(Sec) + selenophosphate + H(+) = L-selenocysteinyl-tRNA(Sec) + phosphate [RHEA:22728]
  Cofactors: pyridoxal 5'-phosphate
  Location: Cytoplasm
  Evidence for the pathway: by sequence model

Pathway: selenocysteinyl-tRNA(Sec) biosynthesis (aminoacyl-trna biosynthesis) in Pseudomonas aeruginosa (strain LESB58).
